Organism: Homo sapiens
Source: CORUM
Cell line: Human colorectal adenocarcinoma cell line HT29
Purification: coimmunoprecipitation
Reference: PMID 33315986

Subunits (3):
- GSK3B (glycogen synthase kinase 3 beta): Glycogen synthase kinase-3 beta
- SRPK1 (SRSF protein kinase 1): SRSF protein kinase 1
- WNK1 (WNK lysine deficient protein kinase 1): Serine/threonine-protein kinase WNK1

Complex: GSK3B-SRPK1-WNK1 complex
This complex of three protein kinases, which controls the phosphorylation and nuclear translocation of splicing factor SRSF1 and is targeted by ibuprofen.(PMID:33315986)
Synonyms: GSK3beta-SRPK1-WNK1 complex
Functions: protein phosphorylation; nuclear transport
